Left side:
- 1-O-hexadecyl-2-succinyl-sn-glycero-3-phosphocholine [1-hexadecyl-2-succinyl-sn-glycero-3-phosphocholine(1−)]: CHEBI:78369; formula C28H55NO9P, charge -1; SMILES CCCCCCCCCCCCCCCCOC[C@H](COP(=O)([O-])OCC[N+](C)(C)C)OC(=O)CCC(=O)[O-]
- H2O [water]: CHEBI:15377; formula H2O, charge 0; SMILES O
Right side:
- 1-O-hexadecyl-sn-glycero-3-phosphocholine [lysophosphatidylcholine O-16:0/0:0]: CHEBI:64496; formula C24H52NO6P, charge 0; SMILES CCCCCCCCCCCCCCCCOC[C@@H](O)COP(=O)([O-])OCC[N+](C)(C)C
- succinate [succinate(2−)]: CHEBI:30031; formula C4H4O4, charge -2; SMILES O=C([O-])CCC(=O)[O-]
- H(+) [hydron]: CHEBI:15378; formula H, charge 1; SMILES [H+]
Reaction SMILES (left to right): CCCCCCCCCCCCCCCCOC[C@H](COP(=O)([O-])OCC[N+](C)(C)C)OC(=O)CCC(=O)[O-].[H]O[H]>>CCCCCCCCCCCCCCCCOC[C@@H](O)COP(=O)([O-])OCC[N+](C)(C)C.O=C([O-])CCC(=O)[O-].[H+]
Status: approved, chemically balanced.

Enzymes curated in Swiss-Prot (4 proteins, 4 organisms):
- Bos taurus (Bovine): PAFAH2, Platelet-activating factor acetylhydrolase 2, cytoplasmic (P79106; physiological direction left-to-right; experimental; PMID:7673213)
- Homo sapiens (Human): PAFAH2, Platelet-activating factor acetylhydrolase 2, cytoplasmic (Q99487; physiological direction left-to-right; by similarity)
- Mus musculus (Mouse): Pafah2, Platelet-activating factor acetylhydrolase 2, cytoplasmic (Q8VDG7; physiological direction left-to-right; by similarity)
- Rattus norvegicus (Rat): Pafah2, Platelet-activating factor acetylhydrolase 2, cytoplasmic (P83006; physiological direction left-to-right; by similarity)

Literature: PMID:7673213

These participants make up RHEA:41696: 1-O-hexadecyl-2-succinyl-sn-glycero-3-phosphocholine + H2O = 1-O-hexadecyl-sn-glycero-3-phosphocholine + succinate + H(+)
